Comparison of cAMP metabolism and intracellular signaling pathway in Treg and Tcon subsets
Regulatory T-Cell-Mediated Suppression of Conventional T-Cells and Dendritic Cells by Different cAMP Intracellular Pathways. Cesar M. Rueda, et al. Front Immunol. 2016;7:216. PMC4889573, F1

Comparison of cAMP metabolism and intracellular signaling pathway in Treg and Tcon subsets. (A) Tregs contain a high concentration of cAMP compared to Tcons as a consequence of their high cAMP anabolism. Tregs express mainly AC compared to Tcons, and AC catalyzes the conversion of ATP into cyclic adenosine monophosphate (cAMP). In addition, G protein-coupled receptors, such as A2A, are able to activate AC. In contrast to Tcons, Tregs exhibit low cAMP catabolism due to a low expression of PDEs, which decompose cAMP into AMP. The presence of FOXP3 in Tregs, but not in Tcons, suppresses PDE transcription, while it favors ICER and AC expression. The localization and expression of molecules, such as ICER/CREM (high expression and nuclear), NFAT (low expression and cytoplasmic) and EPAC (high expression), are associated with the maintenance of Treg phenotype and function. (B) Tcons contain low levels of cAMP due to their reduced AC but high PDE expression. In contrast to Treg, NFAT is active in the nucleus of Tcons. The low and cytoplasmic expression of ICER/CREM and EPAC are also associated with cell cycle progression and active cytokine secretion in Tcons.
